MNXR130408: nicotinamide-nucleotide adenylyltransferase

Reaction: GTP + beta-nicotinamide D-ribonucleotide = diphosphate + NGD
Not balanced or not checked.
Compounds:
- GTP (MNXM1103553; chebi:37565), C10H12N5O14P3, charge -4, SMILES NC1=NC2=C(N=CN2[C@@H]2O[C@H](COP(=O)([O-])OP(=O)([O-])OP(=O)([O-])[O-])[C@@H](O)[C@H]2O)C(=O)N1
- beta-nicotinamide D-ribonucleotide (MNXM355; chebi:14649), C11H14N2O8P, charge -1, SMILES NC(=O)C1=C[N+]([C@@H]2O[C@H](COP(=O)([O-])[O-])[C@@H](O)[C@H]2O)=CC=C1
- diphosphate (MNXM11; chebi:33019), HO7P2, charge -3, SMILES [H]OP(=O)([O-])OP(=O)([O-])[O-]
- NGD (MNXM168691; sabiorkM:26387)
EC numbers: 2.7.7.1 (nicotinamide-nucleotide adenylyltransferase)

The same reaction in each source database:
- SABIO-RK 11316: GTP + Nicotinamide nucleotide = Diphosphate + NGD+
